MNXR204697: reaction in the MetaNetX namespace

Reaction: estrone 3-O-(beta-D-glucuronate) (MNXM1104134) [side 1] + H(+) (MNXM1) [side 1] + ADP (MNXM40333) [side 1] + phosphate (MNXM9) [side 1] = estrone 3-O-(beta-D-glucuronate) (MNXM1104134) [side 2] + ATP (MNXM3) [side 1] + H2O (WATER) [side 1]
Mass and charge balanced. Transport between compartments.
Compounds:
- estrone 3-O-(beta-D-glucuronate) (MNXM1104134; chebi:136634), C24H29O8, charge -1, SMILES C[C@]12CC[C@@H]3C4=C(C=C(O[C@@H]5O[C@H](C(=O)[O-])[C@@H](O)[C@H](O)[C@H]5O)C=C4)CC[C@H]3[C@@H]1CCC2=O
- H(+) (MNXM1; mnx:PROTON), H, charge 1, SMILES [H+]
- ADP (MNXM40333; chebi:456216), C10H12N5O10P2, charge -3, SMILES NC1=NC=NC2=C1N=CN2[C@@H]1O[C@H](COP(=O)([O-])OP(=O)([O-])[O-])[C@@H](O)[C@H]1O
- phosphate (MNXM9; chebi:43474), HO4P, charge -2, SMILES [H]OP(=O)([O-])[O-]
- ATP (MNXM3; chebi:30616), C10H12N5O13P3, charge -4, SMILES NC1=NC=NC2=C1N=CN2[C@@H]1O[C@H](COP(=O)([O-])OP(=O)([O-])OP(=O)([O-])[O-])[C@@H](O)[C@H]1O
- H2O (WATER; mnx:WATER), H2O, charge 0, SMILES [H]O[H]

The same reaction in each source database:
- VMH ESTRONEGLCabc: Water [cytosol] + ATP [cytosol] + estrone 3-glucosiduronic acid [extracellular] => h [cytosol] + ADP [cytosol] + hydrogenphosphate [cytosol] + estrone 3-glucosiduronic acid [cytosol]
